ZNF8: innate immunity interactions
Curated in InnateDB. Organism: Homo sapiens.

SMAD1 interacts with ZNF8 (physical association). two hybrid, PMID 15231748